WP4936 (SBML model, repository wikipathways/SARS-CoV-2-WikiPathways)
Converted automatically from a diagram. The converter did not recognize some arrows, so a reaction below may stand for an inhibition or another kind of link.

Overview of perturbations to host-cell autophagy, induced by distinct proteins of SARS-CoV-2, derived from the network diffusion model and overlaid with the changes in protein levels, ubiquitination and phosphorylation induced by SARS-CoV-2 infection. Overview of perturbations to host-cell autophagy, induced by distinct proteins of SARS-CoV-2, derived from the network diffusion model and overlaid with the changes in protein levels, ubiquitination and phosphorylation induced by SARS-CoV-2 infection. Overview of perturbations to host-cell autophagy, induced by distinct proteins of SARS-CoV-2, derived from the network diffusion model and overlaid with the changes in protein levels, ubiquitination and phosphorylation induced by SARS-CoV-2 infection Overview of perturbations to host-cell autophagy, induced by distinct proteins of SARS-CoV-2, derived from the network diffusion model and overlaid with the changes in protein levels, ubiquitination and phosphorylation induced by SARS-CoV-2 infection
[DataNode:-] Empty GraphId found. Replacing with: gen_dn_0 [DataNode:-] Empty GraphId found. Replacing with: gen_dn_1 [DataNode:-] Empty GraphId found. Replacing with: gen_dn_2 [DataNode:-] Empty GraphId found. Replacing with: gen_dn_3 [DataNode:ec84a] Reference is invalid. Database identifier exists (ORF3), but no database type is set. [DataNode:c28d5] Reference is invalid. Database identifier exists (ORF3), but no database type is set. [-:-] Unknown attribute of Graphics node: LineThickness [-:-] Unknown attribute of Graphics node: LineThickness [-:-] Unknown attribute of Graphics node: LineThickness [-:-] Unknown attribute of Graphics node: LineThickness [-:-] Unknown attribute of Graphics node: LineThickness [-:-] Unknown attribute of Graphics node: LineThickness [-:-] Unknown attribute of Graphics node: LineThickness [-:-] Unknown attribute of Graphics node: LineThickness [-:-] Unknown attribute of Graphics node: LineThickness [-:-] Unknown attribute of Graphics node: LineThickness [-:-] Unknown attribute of Graphics node: LineThickness [-:-] Unknown attribute of Graphics node: LineThickness [ARROW:id259f64e] Curved connections are not supported. [ARROW:id390b78a8] Curved connections are not supported. [LINE:id8be830b7] Interaction is not connected [LINE:idd5b8a33] Curved connections are not supported. [ARROW:idf0d1849c] Interaction is not connected [LINE:dd009] Curved connections are not supported. [LINE:d39a9] Curved connections are not supported. [LINE:idd35c42c0] Invalid interaction type. [TBAR:id396f48b2] Invalid interaction type. [TBAR:idd277ed15] Invalid interaction type. [LINE:da259] Invalid interaction type. [TBAR:id3a40ef1e] Invalid interaction type. [LINE:idc3daa4b8] Invalid interaction type. [TBAR:ide9784478] Invalid interaction type. [TBAR:id67a2f315] Invalid interaction type. [ARROW:id3f8ec3e9] Invalid interaction type as an input to reaction. [ARROW:id9b950c0e] Invalid interaction type as an input to reaction. [ARROW:idbba52d8d] Invalid interaction type as an input to reaction. [LINE:idde12f830] Invalid interaction type as an input to reaction. [ARROW:idd3324826] Invalid interaction type as an input to reaction. [ARROW:id390b78a8] Invalid interaction type as an input to reaction. [ARROW:ide9e0a003] Invalid interaction type as an input to reaction. [DataNode:a1420] Unknown species type: CellularComponent. Using Unknown [Label:f13f3] Label cannot be part of reaction. Tranforming to Unknown [Autophago lysosome:d106b] Shape can not be part of reaction. Tranforming to Unknown [Lysosome:f8183] Shape can not be part of reaction. Tranforming to Unknown [Autophagosome/ Late endosome:aa8e9] Shape can not be part of reaction. Tranforming to Unknown [State:a321a] structural state for Gene is not supported. [State:b2047] tries to override another state: S981-Ub,Point2D[961.91,136.23] [State:b5384] structural state for Gene is not supported. [State:cb6f3] tries to override another state: K435-Ub,Point2D[328.84,666.89] [State:ce131] structural state for Gene is not supported. [State:d0693] tries to override another state: S203-Ub,Point2D[205.44,378.5] [State:d1326] tries to override another state: S638-P,Point2D[549.75,490.5] [State:d1ed7] tries to override another state: S203-Ub,Point2D[205.44,378.5] [State:d378e] tries to override another state: S638-P,Point2D[549.75,490.5] [State:d4994] tries to override another state: S656-P,Point2D[88.93,656.93] [State:d5900] structural state for Gene is not supported. [State:d725c] tries to override another state: S638-P,Point2D[549.75,490.5] [State:d7d87] tries to override another state: K435-Ub,Point2D[328.84,666.89] [State:db346] tries to override another state: S272-P,Point2D[620.22,639.5] [State:dd2ff] structural state for Gene is not supported. [State:df783] tries to override another state: S638-P,Point2D[549.75,490.5] [State:e5237] tries to override another state: S203-Ub,Point2D[205.44,378.5] [State:e5e3e] tries to override another state: S981-Ub,Point2D[961.91,136.23] [State:e89df] tries to override another state: K435-Ub,Point2D[328.84,666.89] [State:f4575] tries to override another state: S203-Ub,Point2D[205.44,378.5] [State:fa96b] tries to override another state: S981-Ub,Point2D[961.91,136.23] [State:aabee] structural state for Gene is not supported. [State:b6ae9] structural state for Gene is not supported. [State:cbbd3] structural state for Gene is not supported. [State:fb191] structural state for Gene is not supported. [State:fe33f] structural state for Gene is not supported. [State:feac7] structural state for Gene is not supported. [State:ecb69] structural state for Gene is not supported. [State:c72f4] structural state for Gene is not supported. [State:d86de] structural state for Gene is not supported. [State:b631d] structural state for Gene is not supported. [State:bcfd3] structural state for Gene is not supported. [State:f7691] structural state for Gene is not supported. [State:b6ad3] structural state for Gene is not supported. [State:d2178] structural state for Gene is not supported. [State:d528c] structural state for Gene is not supported. [State:dbee9] structural state for Gene is not supported. [State:df0d4] structural state for Gene is not supported. [State:a1bcf] structural state for Gene is not supported. [State:c45e6] structural state for Gene is not supported. [State:d63a9] structural state for Gene is not supported. [State:f8e1a] structural state for Gene is not supported. [:dbbf8] OVAL cannot be part of a complex. Skipping. [:f6a81] RECTANGLE cannot be part of a complex. Skipping. [Legend:d64b4] RECTANGLE cannot be part of a complex. Skipping. [S72-P:adc3f] OVAL cannot be part of a complex. Skipping. [:f8e57] OVAL cannot be part of a complex. Skipping. [:d64c3] RECTANGLE cannot be part of a complex. Skipping. [HeterodimerAssociationReaction:fbe32] Reaction should contain at least 2 reactants. GraphId: fbe32 [HeterodimerAssociationReaction:id9545f48f] Reaction should contain at least 2 reactants. GraphId: id9545f48f [HeterodimerAssociationReaction:db1e2] Reaction should contain at least 2 reactants. GraphId: db1e2 [HeterodimerAssociationReaction:a2165] Reaction should contain at least 2 reactants. GraphId: a2165 [HeterodimerAssociationReaction:e048e] Reaction should contain at least 2 reactants. GraphId: e048e [HeterodimerAssociationReaction:bf121] Reaction should contain at least 2 reactants. GraphId: bf121 [HeterodimerAssociationReaction:f725b] Reaction should contain at least 2 reactants. GraphId: f725b

Compartments: comp_0 (size 1); Legend (size 1); Cargo sequestration (size 1); Fusion (size 1); default (size 1)

Species
- EIF4B: symbol species_0; in Cargo sequestration; initial 0; Ensembl ENSG00000063046
- NSP6: symbol species_1; in Cargo sequestration; initial 0
- ATG9A: symbol species_2; in Cargo sequestration; initial 0
- VPS11: symbol species_3; in Cargo sequestration; initial 0
- GABARAPL2: symbol species_4; in Cargo sequestration; initial 0
- e44d3: symbol species_5; in Cargo sequestration; initial 0
- ORF3: symbol species_6; in Cargo sequestration; initial 0. ORF3 has no identifiers. ORF3a and ORF3b do, but it's not clear which one(s) to use
- AKT1: symbol species_7; in Cargo sequestration; initial 0; UniProt P31749 AKT1
- VPS16: symbol species_8; in Cargo sequestration; initial 0
- PKM: symbol species_9; in Cargo sequestration; initial 0
- MTOR: symbol species_10; in Cargo sequestration; initial 0
- HOPS COMPLEX
: symbol species_11; in Cargo sequestration; initial 0
- TMEM59: symbol species_12; in Cargo sequestration; initial 0; Ensembl ENSG00000116209
- LAMP2: symbol species_13; in Cargo sequestration; initial 0; Ensembl ENSG00000005893
- Phagophore: symbol species_14; in comp_0; initial 0
- AMPK: symbol species_15; in Cargo sequestration; initial 0
- RAB7A: symbol species_16; in Cargo sequestration; initial 0
- Autophago
lysosome: symbol species_17; in Cargo sequestration; initial 0
- MAP1LC3B: symbol species_18; in Cargo sequestration; initial 0
- DEPTOR: symbol species_19; in Cargo sequestration; initial 0
- RHEB: symbol species_20; in Cargo sequestration; initial 0
- APOB: symbol species_21; in Cargo sequestration; initial 0; Ensembl ENSG00000084674
- cf768: symbol species_22; in Cargo sequestration; initial 0
- AKT1S1: symbol species_23; in Cargo sequestration; initial 0; Ensembl ENSG00000204673
- Lysosome: symbol species_24; in Cargo sequestration; initial 0
- SQSTM1: symbol species_25; in Cargo sequestration; initial 0
- LARP1: symbol species_26; in Cargo sequestration; initial 0; Ensembl ENSG00000155506
- OPTN: symbol species_27; in Cargo sequestration; initial 0
- SNAREs: symbol species_28; in Cargo sequestration; initial 0
- VPS39: symbol species_29; in Cargo sequestration; initial 0; Ensembl ENSG00000166887
- RPS6: symbol species_30; in Cargo sequestration; initial 0
- RPTOR: symbol species_31; in Cargo sequestration; initial 0
- c5e75: symbol species_32; in Cargo sequestration; initial 0
- Autophagy receptors 
Interaction
SARS-CoV-2 protein
Regulatory site
Binding
Inhibition: symbol species_33; in default; initial 0
- TSC2: symbol species_34; in Cargo sequestration; initial 0
- P70S6K: symbol species_35; in Cargo sequestration; initial 0; Ensembl ENSG00000108443
- NBR1: symbol species_36; in Cargo sequestration; initial 0; Ensembl ENSG00000188554
- ATG16L: symbol species_37; in Cargo sequestration; initial 0
- Autophagosome/
Late endosome: symbol species_38; in Cargo sequestration; initial 0
- VPS33A: symbol species_39; in Cargo sequestration; initial 0; Ensembl ENSG00000139719
- ATG13: symbol species_40; in Cargo sequestration; initial 0
- ATG12: symbol species_41; in Cargo sequestration; initial 0
- VPS41: symbol species_42; in Cargo sequestration; initial 0
- ddc93: symbol species_43; in Cargo sequestration; initial 0
- CALCOCO2: symbol species_44; in Cargo sequestration; initial 0
- VPS18: symbol species_45; in Cargo sequestration; initial 0; Ensembl ENSG00000104142
- ATG4A: symbol species_46; in Cargo sequestration; initial 0; Ensembl ENSG00000101844
- LAMTOR1: symbol species_47; in Cargo sequestration; initial 0; Ensembl ENSG00000149357
- ATG3: symbol species_48; in Cargo sequestration; initial 0
- TAX1BP1: symbol species_49; in Cargo sequestration; initial 0
- ATG5: symbol species_50; in Cargo sequestration; initial 0
- PPP1R9A: symbol species_51; in Cargo sequestration; initial 0; Ensembl ENSG00000158528. Also known as NRB1
- GSK3: symbol species_52; in Cargo sequestration; initial 0
- ATG2B: symbol species_53; in Cargo sequestration; initial 0; Ensembl ENSG00000066739
- ULK1: symbol species_54; in Cargo sequestration; initial 0
- ATG7: symbol species_55; in Cargo sequestration; initial 0
- VAMP8: symbol species_56; in Cargo sequestration; initial 0; Ensembl ENSG00000118640
- MLST8: symbol species_57; in Cargo sequestration; initial 0
- RB1CC1: symbol species_58; in Cargo sequestration; initial 0; Ensembl ENSG00000023287

Reactions
1. fbe32: NSP6 => ATG9A
2. id20e40bd3 (biochemical reaction): Autophagosome/
Late endosome + Lysosome + VAMP8 => Autophago
lysosome
3. id3a40ef1e: AMPK => c5e75
4. idd35c42c0: VPS41 <=> RAB7A
5. id853c2e26 (biochemical reaction): LAMTOR1 => c5e75
6. id35a4115e (biochemical reaction): RHEB => c5e75
7. ide513164c (catalysis): c5e75 => P70S6K
8. id28c533ea (catalysis): PKM => AKT1S1
9. bf121: ORF3 => TAX1BP1
10. id7a84a2 (biochemical reaction): c5e75 => LARP1
11. id9545f48f: ORF3 => RHEB
12. idc3daa4b8: VPS39 <=> RAB7A
13. da259: VPS33A <=> SNAREs
14. e048e: NSP6 => NBR1
15. id8825c1d0 (biochemical reaction): P70S6K => RPS6
16. ide9784478: AKT1 => TSC2
17. id788d6f1c (biochemical reaction): GSK3 => TSC2
18. db1e2: ORF3 => GABARAPL2
19. id396f48b2: DEPTOR => MTOR
20. id259f64e (biochemical reaction): P70S6K => EIF4B
21. idd277ed15: c5e75 => cf768
22. id67a2f315: GSK3 => RHEB
23. a2165: ORF3 => HOPS COMPLEX

24. id949da026 (biochemical reaction): Phagophore + ATG4A + ATG7 + ATG3 + ddc93 + TMEM59 => Autophagosome/
Late endosome + GABARAPL2
   modifiers: PPP1R9A, SQSTM1, CALCOCO2, OPTN, ATG2B, cf768
   complete inhibitor: RPS6
25. id47e9ee53 (catalysis): ATG9A => e44d3
26. id180e5540 (biochemical reaction): HOPS COMPLEX
 => VAMP8
27. f725b: NSP6 => PPP1R9A
28. id63264543 (biochemical reaction): AKT1S1 => c5e75